Hentriacontan-1-ol
KEGG compound C08378
Also called: 1-Hentriacontanol

Properties:
* Formula: C31H64O
* Exact mass: 452.4957
* Mol weight: 452.8393

Classification:
* Lipids > FA  Fatty acyls > FA05 Fatty alcohols

Cross-references:
* CAS: 544-86-5
* PubChem: 10574
* ChEBI: 27640
* LIPIDMAPS: LMFA05000096
* KNApSAcK: C00001252
* NIKKAJI: J188.393C
